KRR1 (SGD:S000000564)
GO-CAM causal activity model. Organism: Saccharomyces cerevisiae S288C.

Annotated activities:
- KRR1 acts in rRNA processing [mutant phenotype: PMID 11996121]
- KRR1 has no recorded molecular function [no data found: GO_REF:0000015]
- KRR1 acts in endonucleolytic cleavage in ITS1 to separate SSU-rRNA from 5.8S rRNA and LSU-rRNA from tricistronic rRNA transcript (SSU-rRNA, 5.8S rRNA, LSU-rRNA) [mutant phenotype: PMID 11027267]
- KRR1 acts in ribosomal small subunit biogenesis [mutant phenotype: PMID 12150911]
Other statements:
- KRR1 (located in nucleolus) [direct assay: PMID 12150911]
- KRR1 (part of 90S preribosome) [high throughput direct assay: PMID 12150911]
- KRR1 (part of small-subunit processome) [direct assay: PMID 15590835]